Reaction catalysed:
- D-ribose 5-phosphate + ADP + H(+) = ADP-D-ribose + phosphate
Rhea reactions: D-ribose 5-phosphate + ADP + H(+) = ADP-D-ribose + phosphate (RHEA:14529)

This is EC 2.7.7.35, ADP ribose phosphorylase.
Other names: ADP-ribose phosphorylase; ribose-5-phosphate adenylyltransferase
Class: Transferases (EC 2.-.-.-) > Transferring phosphorus-containing groups (EC 2.7.-.-) > Nucleotidyltransferases (EC 2.7.7.-)
Comments:
- The enzyme, characterized from the single-celled alga Euglena gracilis, catalyzes an irreversible reaction in the direction of ADP formation. cf. EC 2.7.7.96.
